An enzyme

Reaction:
* geranylgeranyl diphosphate + H2O = hydropyrenol + diphosphate

Reactions in KEGG:
* Geranylgeranyl diphosphate + H2O <=> Hydropyrenol + Diphosphate (R12364)

Substrates:
* geranylgeranyl diphosphate; H2O

Products:
* hydropyrenol; diphosphate

This enzyme is hydropyrenol synthase.
EC 4.2.3.202
Class: Lyases > Carbon-oxygen lyases > Acting on phosphates
Systematic name: geranylgeranyl-diphosphate diphosphate-lyase (cyclizing, hydropyrenol-forming)
Also called: HpS

Comment:
* Isolated from the bacterium Streptomyces clavuligerus. The 1-proR hydrogen atom of geranylgeranyl diphosphate is lost in the reaction. The enzyme also produces hydropyrene, isoelisabethatriene and traces of other diterpenoids. cf. EC 4.2.3.201, hydropyrene synthase, and EC 4.2.3.203, isoelisabethatriene synthase.

Orthologs:
* hydropyrene/hydropyrenol/isoelisabethatriene synthase (hps, K23530)

History:
* EC 4.2.3.202 created 2019

References:
* Rinkel J et al. Mechanisms of the Diterpene Cyclases beta-Pinacene Synthase from Dictyostelium discoideum and Hydropyrene Synthase from Streptomyces clavuligerus. Chemistry 23:10501-10505 (2017) PMID:28696553
